Regulon: SahR regulon
Species: Caulobacter crescentus CB15
Database: RegPrecise 3
Biological process: Methionine metabolism
Effector: S-adenosylhomocysteine
Regulator family: ArsR
Regulator locus tag: CC2141
Regulog: SahR - Caulobacterales
Regulator type: Transcription factor
Regulation mode: repressor
Size: 8 genes in 4 operons
Method: comparative genomics reconstruction; positions are relative to the first gene's start codon

Regulated operons:
Operon ahcY
  Site: ACATAAAGATATCTTTATGC at -90 (score 6.6)
  ahcY (CC0257): Adenosylhomocysteinase (EC 3.3.1.1)
Operon metE
  Site: ACATAAAGAAATCTTTATAT at -393 (score 6.7)
  metE (CC0482): 5-methyltetrahydropteroyltriglutamate--homocysteine methyltransferase (EC 2.1.1.14)
Operon sahR-metF-CC2139-metH2-metH
  Site: ACATAAAGATATCTTTATGT at -24 (score 6.9)
  sahR (CC2141): Transcriptional regulator of methionine metabolism, ArsR family
  metF (CC2140): 5,10-methylenetetrahydrofolate reductase (EC 1.5.1.20)
  CC2139: metallo-beta-lactamase superfamily protein
  metH2 (CC2138): 5-methyltetrahydrofolate--homocysteine methyltransferase (EC 2.1.1.13)
  metH (CC2137): 5-methyltetrahydrofolate--homocysteine methyltransferase (EC 2.1.1.13)
Operon metK
  Site: GCATAAACATATCTTTATAT at -90 (score 6.6)
  metK (CC0050): S-adenosylmethionine synthetase (EC 2.5.1.6)
